Relations of Homo sapiens HPGDS in Recon X, through Pathway Commons
The pairs below are inferred automatically from reactions and complexes. Any citations are for those, not for the pair itself.

HPGDS catalyses a step that follows the step catalysed by PTGES [PMID 9065498, 9353279, 11847219]; PTGIS [PMID 2120373, 2491846, 9065498, 9353279]; PTGS1 [PMID 1907252, 9065498, 9353279, 11672424, 14511332]; PTGS2 [PMID 1907252, 9065498, 9353279, 11672424, 14511332, 16373578]; SLCO2A1 [PMID 8787677, 9065498, 9334206, 9353279, 12507753].
HPGDS catalyses a step that precedes the step catalysed by PTGES [PMID 9065498, 9353279, 11847219]; PTGIS [PMID 2120373, 2491846, 9065498, 9353279]; SLCO2A1 [PMID 8787677, 9065498, 9334206, 9353279, 12507753].
HPGDS controls consumption of prostaglandin D2(1-) [PMID 9065498, 9353279]; prostaglandin H2(1-) [PMID 9065498, 9353279, 11672424].
HPGDS controls production of prostaglandin D2(1-) [PMID 9065498, 9353279, 11672424]; prostaglandin H2(1-) [PMID 9065498, 9353279].